A compound

Properties
- Formula: C19H24O7
- Exact mass: 364.1522
- Mol weight: 364.39

Classification
- Phytochemical compounds > Terpenoids > Sesquiterpenoids (C15) > Others

Name of this compound: Zexbrevin B
KEGG compound C09607

Cross-references
- CAS: 34302-19-7
- PubChem: 11798
- KNApSAcK: C00003398
- NIKKAJI: J2.771.063H
